# IL36RN
Organism: Homo sapiens
Protein name: Interleukin-36 receptor antagonist protein

Receptors in cell-cell communication lists:
1. IL1RL2 (Interleukin-1 receptor-like 2): listed by ConnectomeDB2025, Guide to Pharmacology (via LIANA), ICELLNET (via LIANA), ICELLNET v2, NicheNet v2, OmniPath ligrecextra, connectomeDB2020; Cytokine: IL1 family; secreted ligand; inhibition; PMID 20959797, 24332029, 20081871, 22315422
2. IL1RAP+IL1RL2: listed by CellChatDB (via LIANA), CellPhoneDB (via LIANA), LIANA consensus, OmniPath ligrecextra
3. IL1RAP (Interleukin-1 receptor accessory protein): listed by Guide to Pharmacology (via LIANA), NicheNet v2, OmniPath ligrecextra; inhibition
4. IL1RL2+IL1RAP: listed by CellPhoneDB v5; Signaling by Interleukin; ligand-receptor
5. IL36A (Interleukin-36 alpha): listed by OmniPath ligrecextra
6. IL36B (Interleukin-36 beta): listed by OmniPath ligrecextra
7. IL36G (Interleukin-36 gamma): listed by OmniPath ligrecextra